Organism: Bacillus subtilis 168
Source: SubtiWiki functional category

Genes and their functions:
- atpA (BSU_36830): ATP synthesis
   product: ATP synthase (subunit alpha)
   EC: 3.6.3.14
   reaction: ATP + 4 H+ + H2O => ADP + 5 H+ + phosphate (according to UniProt) see a video
   effectors: ATPase activity is inhibited upon binding of Mg-ADP to atpD [PMID 30580998]
   modification: phosphorylated on ser/ thr/ tyr [PMID 16493705]
   localization: membrane [PMID 18763711]; peripheral via theF0 complex
- atpB (BSU_36870): ATP synthesis
   product: ATP synthase (subunit a))
   reaction: ATP synthesis see a video
   effectors: ATPase activity is inhibited upon binding of Mg-ADP to atpD [PMID 30580998]
   localization: membrane [PMID 18763711]
- atpC (BSU_36800): ATP synthesis
   product: ATP synthase (subunit epsilon)
   reaction: ATP synthesis see a video
   effectors: ATPase activity is inhibited upon binding of Mg-ADP to atpD [PMID 30580998]
   localization: cell membrane (Heterogeneous) [PMID 16479537]; peripheral via theF0 complex
- atpD (BSU_36810): ATP synthesis
   product: ATP synthase (subunit beta))
   EC: 3.6.3.14
   reaction: ATP + 4 H+ + H2O => ADP + 5 H+ + phosphate (according to UniProt), ATP synthesis see a video
   effectors: ATPase activity is inhibited upon binding of Mg-ADP to atpD [PMID 30580998]
   modification: phosphorylated on ser/ thr/ tyr [PMID 16493705]
   localization: membrane [PMID 18763711]; peripheral via theF0 complex
- atpE (BSU_36860): ATP synthesis
   product: ATP synthase (subunit c)
   reaction: ATP synthesis see a video
   effectors: ATPase activity is inhibited upon binding of Mg-ADP to atpD [PMID 30580998]
   localization: membrane [PMID 18763711]
- atpF (BSU_36850): ATP synthesis
   product: ATP synthase (subunit b))
   reaction: ATP synthesis see a video
   effectors: ATPase activity is inhibited upon binding of Mg-ADP to atpD [PMID 30580998]
   localization: membrane [PMID 18763711]
- atpG (BSU_36820): ATP synthesis
   product: ATP synthase (subunit gamma)
   reaction: ATP synthesis see a video
   effectors: ATPase activity is inhibited upon binding of Mg-ADP to atpD [PMID 30580998]
   localization: membrane, peripheral via theF0 complex
- atpH (BSU_36840): ATP synthesis
   product: ATP synthase (subunit delta)
   reaction: ATP synthesis see a video
   effectors: ATPase activity is inhibited upon binding of Mg-ADP to atpD [PMID 30580998]
   modification: phosphorylated on Arg-159 [PMID 22517742]
   localization: membrane (Heterogeneous) [PMID 16479537]; peripheral via the F0 complex; http://subtiwiki.uni-goettingen.de/v3/gene/view/E956A30D97B2941108880F3AD48620C4DB6E0EBD
- atpI (BSU_36880): ATP synthesis
   product: ATP synthase (subunit i))
   reaction: ATP synthesis see a video
   effectors: ATPase activity is inhibited upon binding of Mg-ADP to atpD [PMID 30580998]
   localization: cell membrane (according to UniProt)

Category: ATPase

Parent categories: Metabolism > Electron transport and ATP synthesis > ATP synthesis
